CKM complex variant 1
Organism: Homo sapiens
Complex Portal accession: CPX-3232
Also called: CDK8 kinase module variant 1; CDK kinase module
Assembly: Heterotetramer

Reversibly associates with the Mediator complex (CPX-3227). Mediator lacking the CKM complex has a stimulatory effect on basal transcription. In contrast, Mediator containing the sub-complex represses basal transcription. This effect is independent of kinase activity but binding of the complex to Mediator may interfere with RNAPII recruitment and repress transcription re-initiation. Variant 1 and 2 have been shown to regulate different, but overlapping sets of target genes.

Gene Ontology: CKM complex (GO:1990508); mediator complex binding (GO:0036033); cyclin-dependent protein serine/threonine kinase activity (GO:0004693)

Components:
1. CCNC (Cyclin-C, UniProt P24863), 1 copy
2. CDK8 (Cyclin-dependent kinase 8, UniProt P49336), 1 copy
3. MED12 (Mediator of RNA polymerase II transcription subunit 12, UniProt Q93074), 1 copy
4. MED13 (Mediator of RNA polymerase II transcription subunit 13, UniProt Q9UHV7), 1 copy

EC: 2.7.11.22
Rhea reactions: RHEA:17989, RHEA:46608
Evidence: physical interaction evidence used in manual assertion (ECO:0000353); intact:EBI-9982468
References: PMID 22117896, PMID 23563140